MNXR169457: reaction in the MetaNetX namespace

Reaction: AH2 (MNXM1105763) + (5Z,8Z,11Z,14Z,17Z)-eicosapentaenoate (MNXM727959) + O2 (MNXM735438) = (15S)-hydroxy-(5Z,8Z,11Z,13E,17Z)-eicosapentaenoate (MNXM33490) + A (MNXM35) + H2O (WATER)
Not balanced or not checked.
Compounds:
- AH2 (MNXM1105763; chebi:17499), H4*, charge 0, SMILES [H][*]([H])([H])[H]
- (5Z,8Z,11Z,14Z,17Z)-eicosapentaenoate (MNXM727959; chebi:58562), C20H29O2, charge -1, SMILES CC/C=C\C/C=C\C/C=C\C/C=C\C/C=C\CCCC(=O)[O-]
- O2 (MNXM735438; chebi:15379), O2, charge 0, SMILES O=O
- (15S)-hydroxy-(5Z,8Z,11Z,13E,17Z)-eicosapentaenoate (MNXM33490; chebi:132087), C20H29O3, charge -1, SMILES CC/C=C\C[C@H](O)/C=C/C=C\C/C=C\C/C=C\CCCC(=O)[O-]
- A (MNXM35; chebi:13193), H4*, charge 0, SMILES [H][*]([H])([H])[H]
- H2O (WATER; mnx:WATER), H2O, charge 0, SMILES [H]O[H]

The same reaction in each source database:
- Rhea 50196: (5Z,8Z,11Z,14Z,17Z)-eicosapentaenoate + AH2 + O2 = (15S)-hydroxy-(5Z,8Z,11Z,13E,17Z)-eicosapentaenoate + A + H2O
